Pathway figure: he biosynthetic pathway of dopamine
Paper: Recent Advances in the Molecular Pathogenesis of Dystonia-Plus Syndromes and Heredodegenerative Dystonias. Catharina Casper, et al. Curr Neuropharmacol. 2013 Jan;11(1):30-40. PMC3580789, F1

Caption: he biosynthetic pathway of dopamine. Tetrahydrobiopeterin (BH4) is generated from Guanosine triphosphate (GTP) by consecutive catalytic steps involving the enzymes GTP cyclohydrolase (GCH1), 6-pyrovoyl-tetrahydropetrin synthase (PTPS) and sepiapterin reductase (SR). A pool of BH4 is maintained by the action of Dihydropterine reductase (DHPR) and carbinaloamine-4a-dehydratase (PCD). Tyrosine Hydroxylase (TH) is dependent on BH4 to catalyze the first step in the biosynthesis of dopamine and Aromatic L-amino acid decarboxylase (AADC) generates Dopamine from its precursor L-dopa. Mutations in any of the underlined enzymes have been linked to DRD.
